Pathway figure: Wnt signaling pathway from KEGG
Paper: The Influence of DNA Methylation on Bone Cells. Sjur Reppe, et al. Curr Genomics. 2015 Dec;16(6):384-392. PMC4765525, F1
Candidate Homo sapiens genes, from OCR of the figure and alias matching: CA1, POR, GSK3B, SMAD4, APC, WIF1, BAMBI, SOST, SKP1, CUL1, RBX1, STAM, ROCK2
Candidate Mus musculus genes, from OCR of the figure and alias matching: Por, Gsk3b, Smad4, Apc, Wif1, Bambi, Sost, H8, Skp1, Cul1, Rbx1, Cd1, Stam, Tal, Rock2

Caption: Wnt signaling pathway from KEGG. A detailed description is found at the KEGG web site: (http://www.genome.jp/dbgetbin/www_bget?pathway:map04310).
